Organism: Homo sapiens
General function: Involved in acyl-CoA binding
Domains: ACBP (PF00887)

Associated metabolites
Palmityl-CoA; Heptadecanoyl CoA; Stearoyl-CoA; Eicosanoyl-CoA; Acetyl-CoA; Propionyl-CoA; Butyryl-CoA; Pentanoyl-CoA; Heptanoyl-CoA; Octanoyl-CoA; Nonanoyl-CoA; Decanoyl-CoA (n-C10:0CoA); Undecanoyl-CoA; Lauroyl-CoA; Tetracosanoyl-CoA; Crotonoyl-CoA; Glutaconyl-CoA; trans-2-Hexenoyl-CoA; (2E)-Octenoyl-CoA; (2E)-Decenoyl-CoA; (2E)-Tetradecenoyl-CoA; 3Z-dodecenoyl-CoA; (2E)-Dodecenoyl-CoA; Isobutyryl-CoA; 2-Methylhexanoyl-CoA; Isovaleryl-CoA; Pristanoyl-CoA; 2-Methylbutyryl-CoA; Acrylyl-CoA; (2E)-Hexadecenoyl-CoA; trans-Octadec-2-enoyl-CoA; Hexanoyl-CoA

Gene Ontology
Function: lipid binding; fatty acid binding; acyl-coa binding; binding

References
PMID 18669648, PMID 12056414

Protein: KIAA1996 protein (gene KIAA1996, UniProt Q8NCM9, HMDBP11378)